# Eukaryotic peptide chain release factor GTP-binding subunit (SUP35, YDR172W, UniProt P05453); also called ERF-3, ERF2, G1 to S phase transition protein 1, Omnipotent suppressor protein 2, PSI no more protein 2, Polypeptide release factor 3, Translation release factor 3, ERF3

Organism: Saccharomyces cerevisiae S288C
EC: 3.6.5.-
General function: translational termination
Specific function: Involved in translation termination. Stimulates the activity of ERF1. Binds guanine nucleotides. Recruited by polyadenylate-binding protein PAB1 to poly(A)-tails of mRNAs. Interaction with PAB1 is also required for regulation of normal mRNA decay through translation termination-coupled poly(A) shortening.

## Pathways
Sulfur metabolism (PW002483); Sulfur metabolism (ec00920)

## Metabolites
Sulfate; Adenosine triphosphate; Pyrophosphate; Adenosine phosphosulfate; hydron

## Gene Ontology
Function: cytosol; cytoplasmic stress granule; translation release factor complex; GTP binding; GTPase activity; translation release factor activity; cytoplasmic translational termination; nuclear-transcribed mRNA catabolic process, deadenylation-dependent decay; translational termination